Members of one enzyme class:

- mercury(II) reductase. Hg + NADP(+) + H(+) = Hg(2+) + NADPH
- diferric-transferrin reductase. Fe(II)2-[transferrin] + NAD(+) + H(+) = Fe(III)2-[transferrin] + NADH
- Deleted entry
- Deleted entry
- Deleted entry
- cyanocobalamin reductase. 2 cob(II)alamin-[cyanocobalamin reductase] + 2 hydrogen cyanide + NADP(+) = 2 cyanocob(III)alamin + 2 apo-[cyanocobalamin reductase] + NADPH + H(+)
- ferric-chelate reductase (NADH). 2 a Fe(II)-siderophore + NAD(+) + H(+) = 2 a Fe(III)-siderophore + NADH
- [methionine synthase] reductase. 2 methylcob(III)alamin-[methionine synthase] + 2 S-adenosyl-L-homocysteine + NADP(+) + H(+) = 2 cob(II)alamin-[methionine synthase] + 2 S-adenosyl-L-methionine + NADPH
- ferric-chelate reductase (NADPH). 2 a Fe(II)-siderophore + NADP(+) + H(+) = 2 a Fe(III)-siderophore + NADPH
- ferric-chelate reductase [NAD(P)H]. (1) 2 a Fe(II)-siderophore + NAD(+) + H(+) = 2 a Fe(III)-siderophore + NADH. (2) 2 a Fe(II)-siderophore + NADP(+) + H(+) = 2 a Fe(III)-siderophore + NADPH

These make up enzyme class EC 1.16.1.-: Oxidoreductases > Oxidizing metal ions > With NAD(+) or NADP(+) as acceptor.
